EIF4A3 (eukaryotic translation initiation factor 4A3)
Signalling relations curated in SPIKE. Organism: Homo sapiens.

Interacts with: GRB2 (Y2H) [PMID 17145710]; RBM8A (Y2H) [PMID 14730019, 17145710]; CASC3 (Y2H) [PMID 14973490, 17145710]; NXF1 (Y2H) [PMID 17145710]; ALYREF (Y2H) [PMID 17145710]; MAGOH (Y2H) [PMID 14730019, 17145710]; EIF4G1 (Y2H) [PMID 17145710]; UPF3B (Y2H) [PMID 17145710]; CCDC174 (IP) [PMID 16189514]; YWHAG [PMID 15324660]; YWHAZ [PMID 15324660]; HNRNPA1 (Y2H) [PMID 17145710]; YWHAQ [PMID 15324660]